3-deoxy-D-manno-octulosonate biosynthesis in Cronobacter sakazakii (strain ATCC BAA-894) (Enterobacter sakazakii)

Class: Carbohydrate biosynthesis

Sub-pathway: 3-deoxy-D-manno-octulosonate from D-ribulose 5-phosphate
Step 2 of 3: 2-dehydro-3-deoxyphosphooctonate aldolase, gene kdsA (ESA_01502), UniProt A7MKA7, EC 2.5.1.55
  D-arabinose 5-phosphate + phosphoenolpyruvate + H2O = 3-deoxy-alpha-D-manno-2-octulosonate-8-phosphate + phosphate [RHEA:14053]
  Location: Cytoplasm
  Evidence for the pathway: by sequence model
